Reaction: O-[S-(3R-hydroxy-9Z-octacosenoylpantetheine)-4'-phosphoryl]-L-serine residue + NADP(+) = O-[S-3-oxo-(9Z-octacosenoylpantetheine)-4'-phosphoryl]-L-serine residue + H(+) + NADPH
Mass and charge balanced.

The same reaction in each source database:
- MetaCyc: a cis-delta9-3-hydroxyC28:1-[acp] + NADP+ <= a (9Z)-3-oxooctacos-9-enoyl-[acp] + NADPH + H+
- ModelSEED: NADPH + H+ + a cis-delta9-3-oxo-C28:1-[acp] = NADP + a cis-delta9-3-hydroxyC28:1-[acp]

Names: cis-delta9-3-oxo-C28:1-[acyl-carrier protein] reductase; RXN1G-240.c; RXN1G-240.d; RXN1G-240.m; RXN1G-240.n; 3-oxoacyl-[acyl-carrier-protein] reductase
EC numbers: 1.1.1.100 (3-oxoacyl-[acyl-carrier-protein] reductase); 1.1.1.M9
Source identifiers: MetaCyc RXN1G-240, ModelSEED rxn26594, ModelSEED rxn38586, ModelSEED rxn38587, ModelSEED rxn38588
MetaNetX MNXR123510
